Pathway figure: Pemetrexed Induces S-Phase Arrest and Apoptosis via a Deregulated Activation of Akt Signaling Pathway
Paper: Pemetrexed Induces S-Phase Arrest and Apoptosis via a Deregulated Activation of Akt Signaling Pathway. Kun-Chieh Chen, et al. PLoS One. 2014;9(5):e97888. PMC4029963, F8
Candidate Homo sapiens genes, from OCR of the figure and alias matching: CCNA1, CCNA2, CDK2, AKT1, AKT2, AKT3

Caption: . Schematic representation of the molecular mechanisms of pemetrexed-induced growth arrest and cell death in human NSCLC cell lines.
